Regulated entity: RAN
Type: protein
Organism: Homo sapiens
Identifier: P62826
Protein name: GTP-binding nuclear protein Ran

Curated causal relations that act on it:
1. MYCBP2 (E3 ubiquitin-protein ligase MYCBP2) up-regulates the activity of RAN as a guanine nucleotide exchange factor.
  Evidence (PMID 26304119; Mus musculus): MYCBP2 Is a Nuclear GEF for Ran in DRG Neurons—Next, we studied whether or not MYCBP2 modulates the interaction between Ran/RanGAP1. MYCBP2 contains an N-terminal RCC1-like domain (Fig. 8C) (13), and RCC1 is a known GEF for Ran, indicating a potential functional interaction between MYCBP2 and Ran.
2. PAK4 (Serine/threonine-protein kinase PAK 4) up-regulates RAN by phosphorylation at Ser135 (DRKVKAKsIVFHRKK).
  Evidence (PMID 20805321; Homo sapiens): We show that ran is a substrate for p21-activated kinase 4 (pak4) and that its phosphorylation on serine-135 increases during mitosis.Altogether, our findings strongly suggest that pak4-mediated phosphorylation of gdp- or gtp-bound ran modulates the assembly of complexes that are required at specific subcellular localizations for ran to carry out its functions during mitotic progression.
3. PLK1 (Serine/threonine-protein kinase PLK1) up-regulates RAN by phosphorylation at Ser135 (DRKVKAKsIVFHRKK).
  Evidence (PMID 16930555; Homo sapiens): Plk1 is capable of phosphorylating co-immunoprecipitated ran in vitro on serine-135 and ran is phosphorylated in vivo at the same site during mitosis when plk1 is normally activated. Deregulation of ran phosphorylation disrupts normal spindle structure and segregation of chromosomes.
4. SIRT7 (NAD-dependent protein deacetylase sirtuin-7) down-regulates the activity of RAN by deacetylation at Lys37 (HLTGEFEkKYVATLG).
  Evidence (PMID 31075303; Ran ID inferred from sequence: KRHLTGEFEKKYVATLGVEV): N this study, we demonstrated that SIRT7 interacts with a small GTPase, Ras-related nuclear antigen (Ran), and deacetylates Ran at K37.  The nuclear export by CRM1 requires an interaction with the small GTPase Ras-related nuclear antigen (Ran), which cycles between GTP- and GDP-bound states. The binding of Ran GTP to CRM1 in the nucleus increases the affinity of CRM1 for cargo proteins [[18], [19], [20]]. Interestingly, Ran is a lysine-acetylated protein
5. PAK4 (Serine/threonine-protein kinase PAK 4) acts, with unknown effect, on RAN by phosphorylation at Ser135 (DRKVKAKsIVFHRKK).
  Evidence (PMID 20805321; Homo sapiens): We show that ran is a substrate for p21-activated kinase 4 (pak4) and that its phosphorylation on serine-135 increases during mitosis. our study suggests that pak4-mediated phosphorylation of gdp- or gtp-bound ran regulates the assembly of ran-dependent complexes on the mitotic spindle